MNXR181249: alcohol dehydrogenase [NAD(P)+]

Reaction: NADH (MNXM10) + Phellandral (MNXM74856) = neral (MNXM1368414) + NAD(+) (MNXM8)
Not balanced or not checked.
EC numbers: 1.1.1.71 (alcohol dehydrogenase [NAD(P)(+)])

The same reaction in each source database:
- ModelSEED rxn35913 (alcohol dehydrogenase [NAD(P)+]; ALCOHOL-DEHYDROGENASE-NADP+-RXN.c.metaexp.CPD-12467_CPD-9762_NAD_NADH; alcohol dehydrogenase [NAD(P)]; alcohol:NAD(P)+ oxidoreductase; aldehyde reductase (NADPH/NADH); retinal reductase): NAD + H+ + Neral = NADH + 4-isopropylcyclohexenecarbaldehyde
